# putative protein-disulfide isomerase
KEGG ortholog K07396

Functional classification:
KEGG Orthology (KO) > Not Included in Pathway or Brite > Unclassified: genetic information processing > Protein processing

Genes in model organisms:
Pseudomonas aeruginosa PAO1: PA0058, PA0859

Cross-references:
COG: COG3531

References:
Denoncin K et al. The protein-disulfide isomerase DsbC cooperates with SurA and DsbA in the assembly of the essential beta-barrel protein LptD. J Biol Chem 285:29425-33 (2010) doi:10.1074/jbc.M110.119321
